Curated chemical-gene interactions, Comparative Toxicogenomics Database
Organism: Mus musculus

The compound results in increased expression of protein:
- Ddit3, Hsp90b1, Hspa5 (PMID 20493918)

The compound results in increased activity of protein:
- Casp12, Casp3 (PMID 20493918)

The compound results in decreased secretion of protein:
- Il6, Tnf (PMID 22102721)

The compound results in increased phosphorylation of protein:
- Ern1 (PMID 20493918)

The compound results in increased cleavage of protein:
- Parp1 (PMID 20493918)

Interactions in context:
- Apigenin inhibits the reaction [the compound results in increased cleavage of ATF6 protein] (PMID 20493918)
- Apigenin inhibits the reaction [the compound results in increased activity of CASP12 protein] (PMID 20493918)
- Apigenin inhibits the reaction [the compound results in increased activity of CASP3 protein] (PMID 20493918)
- Acetylcysteine inhibits the reaction [the compound results in increased expression of DDIT3 protein] (PMID 20493918)
- Apigenin inhibits the reaction [the compound results in increased expression of DDIT3 protein] (PMID 20493918)
- Glutathione inhibits the reaction [the compound results in increased expression of DDIT3 protein] (PMID 20493918)
- Apigenin inhibits the reaction [the compound results in increased phosphorylation of ERN1 protein] (PMID 20493918)
- Apigenin inhibits the reaction [the compound results in increased expression of HSP90B1 protein] (PMID 20493918)
- Acetylcysteine inhibits the reaction [the compound results in increased expression of HSPA5 protein] (PMID 20493918)
- Apigenin inhibits the reaction [the compound results in increased expression of HSPA5 protein] (PMID 20493918)
- Glutathione inhibits the reaction [the compound results in increased expression of HSPA5 protein] (PMID 20493918)
- the compound inhibits the reaction [Lipopolysaccharides results in increased expression of IL6 protein] (PMID 24849676)
- Apigenin inhibits the reaction [the compound results in increased cleavage of PARP1 protein] (PMID 20493918)
- the compound inhibits the reaction [cobaltous chloride results in increased secretion of VEGFA protein] (PMID 20850416)

Effects on cell and tissue processes:
- Acetylcysteine inhibits the reaction [the compound results in increased apoptotic process], in Hippocampus, Neurons, Cell Line (PMID 20493918)
- Apigenin inhibits the reaction [the compound results in increased apoptotic process], in Hippocampus, Neurons, Cell Line (PMID 20493918)
- the compound results in increased apoptotic process, in Hippocampus, Neurons, Cell Line (PMID 20493918)
- Glutathione inhibits the reaction [the compound results in increased apoptotic process], in Hippocampus, Neurons, Cell Line (PMID 20493918)
- the compound inhibits the reaction [Lipopolysaccharides results in increased ATP biosynthetic process], in Kupffer Cells, Cell Line (PMID 24849676)
- the compound results in increased glycosylation, in B-Lymphocytes, Cell Line (PMID 1400386)
- the compound inhibits the reaction [Vitamin A results in increased positive regulation of retinoic acid receptor signaling pathway], in Embryo, Mammalian, Fibroblasts, Cell Line (PMID 26820057)
- Apigenin inhibits the reaction [the compound results in decreased regulation of mitochondrial membrane potential], in Hippocampus, Neurons, Cell Line (PMID 20493918)
- the compound results in decreased regulation of mitochondrial membrane potential, in Hippocampus, Neurons, Cell Line (PMID 20493918)
- Apigenin inhibits the reaction [the compound results in increased response to oxidative stress], in Hippocampus, Neurons, Cell Line (PMID 20493918)
- the compound results in increased response to oxidative stress, in Hippocampus, Neurons, Cell Line (PMID 20493918)

Compound: Brefeldin A (MeSH D020126)
